# Diaminobutyryl-citryl-ethanolamine + 2-Oxoglutarate + ATP <=> Diaminobutyryl-citryl-ethanolamino-alpha-ketoglutarate + Diphosphate + AMP
KEGG reaction R13581

## Equation
Diaminobutyryl-citryl-ethanolamine + 2-Oxoglutarate + ATP <=> Diaminobutyryl-citryl-ethanolamino-alpha-ketoglutarate + Diphosphate + AMP

## Orthologs
* staphyloferrin B/achromobactin synthase (sbnC, acsA, K23375)
